MNXR182903: ATP:1,2-diacylglycerol 3-phosphotransferase

Reaction: 1,2-diacyl-sn-glycerol 3-phosphate + H(+) + ADP = ATP + 1,2-Diacyl-sn-glycerol
Mass and charge balanced.

The same reaction in each source database:
- ModelSEED rxn39331 (ATP:1,2-diacylglycerol 3-phosphotransferase): ATP + 1,2-Diacyl-sn-glycerol = ADP + H+ + 1,2-diacyl-sn-glycerol 3-phosphate
